One subsystem of Pseudomonas aeruginosa PA14 (BioModels MODEL2205090001), a genome-scale metabolic model of Pseudomonas aeruginosa UCBPP-PA14: 1 reaction and 1 gene.
The model assigns no subsystems; reactions are grouped by the KEGG pathway of their KEGG reaction, so a group may be only a fragment of its pathway.

reaction | equation | compartment | EC | gene rule | PMID
ATP:selenide, water phosphotransferase | ATP + H2O + Selenide <=> AMP + Phosphate + Selenophosphate | cytosol | 2.7.9.3 | PA14_43280 | -

Subsystem: Selenoamino acid metabolism